A human gene variant entry

Variations:
- mutations; OmimVar: 603057

Networks:
- Cadherin signaling (nt06549)

Diseases:
- Van Maldergem syndrome (H01393)
- Mitral valve prolapse (H01868)

The variant described above: DCHS1 mutation
KEGG variant 8642v1, Homo sapiens
Type: Loss of function
Gene: DCHS1  protocadherin-16 precursor

References:
- Cappello S et al. Mutations in genes encoding the cadherin receptor-ligand pair DCHS1 and FAT4 disrupt cerebral cortical development. Nat Genet 45:1300-8 (2013) doi:10.1038/ng.2765
- Durst R et al. Mutations in DCHS1 cause mitral valve prolapse. Nature 525:109-13 (2015) doi:10.1038/nature14670
